Pathway figure: Signal transducer and activator of transcription 2 deficiency is a novel disorder of mitochondrial fission
Paper: Signal transducer and activator of transcription 2 deficiency is a novel disorder of mitochondrial fission. Rojeen Shahni, et al. Brain. 2015 Oct;138(10):2834-2846. PMC5808733
Possible Homo sapiens genes, matched automatically to the figure's text: IFNA17, IFNA21, IFNA10, IFNA14, IFNA16, IRF9, IFI6, FBN1, IFNA2, IFNA4, JAK1, IFNA13, IFNAR1, IFNAR2, IFNA6, TYK2, IFNA7, IFNA5, IFNA1, STAT2, IFNA8, STAT1

Caption: See Dasgupta et al. (doi:10.1093/awv237) for a scientific commentary on this article. Shahni et al. identify a novel mutation in STAT2, which encodes a component of the JAK-STAT cytokine signalling pathway, in three patients with severe neurological deterioration following viral infection. STAT2 is shown to regulate mitochondrial fission, suggesting a new avenue for treatment of mitochondrial diseases and possibly common neurodegenerative disorders.
